(2R)-Ethylmalonyl-CoA (cpd21471) in ModelSEED biochemistry

formula C26H37N7O19P3S, charge -5, mass 881.0; SMILES CC[C@H](C(=O)[O-])C(=O)SCCNC(=O)CCNC(=O)[C@H](O)C(C)(C)COP(=O)([O-])OP(=O)([O-])OC[C@H]1O[C@@H](n2cnc3c(N)ncnc32)[C@H](O)[C@@H]1OP(=O)([O-])[O-]; InChIKey VUGZQVCBBBEZQE-XGVFZYDCSA-I

Synonyms: (R)-ethylmalonyl-CoA

KEGG C20238; MetaCyc CPD-17635; ChEBI 85316

Formed in:
- Ethylmalonyl-CoA <=> (2R)-Ethylmalonyl-CoA (rxn16825, EC 5.1.99.1)
- ATP + Butyryl-CoA + H2CO3 <=> ADP + Phosphate + H+ + (2R)-Ethylmalonyl-CoA (rxn54680)
Consumed in:
- (2R)-Ethylmalonyl-CoA <=> (2S)-Methylsuccinyl-CoA (rxn16151, EC 5.4.99.63)
- H+ + (2R)-Ethylmalonyl-CoA => CO2 + Butyryl-CoA (rxn54681)